Ortholog: Asfivirus DNA polymerase beta
KEGG ortholog K26379
Symbol: DPOL
EC: 2.7.7.7

Functional classification:
- KEGG Orthology (KO) > Brite Hierarchies > Viral protein families > Viral proteins
- Enzymes > 2. Transferases > 2.7  Transferring phosphorus-containing groups > 2.7.7  Nucleotidyltransferases > 2.7.7.7  DNA-directed DNA polymerase
- Viral proteins > dsDNA viruses > Asfivirus

Cross-references:
- GO: 0003887

References:
- Rodriguez JM et al. The DNA polymerase-encoding gene of African swine fever virus: sequence and transcriptional analysis. Gene 136:103-10 (1993) PMID:8293992
